RHEA:85771: 4,16-didehydroxyvinigrol + reduced [NADPH--hemoprotein reductase] + O2 = 16-dehydroxyvinigrol + oxidized [NADPH--hemoprotein reductase] + H2O + H(+)

Left side:
- 4,16-didehydroxyvinigrol: CHEBI:234556; formula C20H34O, charge 0; SMILES CC1=C[C@H]2[C@@H](C(C)C)CC[C@@H](C)[C@@H]3CC[C@@H](C)[C@@]2(O)[C@@H]3C1
- reduced [NADPH--hemoprotein reductase]: GENERIC:11964; reactive part FMNH2 (CHEBI:57618)
- O2 [dioxygen]: CHEBI:15379; formula O2, charge 0; SMILES O=O
Right side:
- 16-dehydroxyvinigrol: CHEBI:234555; formula C20H34O2, charge 0; SMILES CC1=C[C@H]2[C@@H](C(C)C)CC[C@@H](C)[C@@H]3CC[C@@H](C)[C@@]2(O)[C@@H]3[C@@H]1O
- oxidized [NADPH--hemoprotein reductase]: GENERIC:11965; reactive part FMN (CHEBI:58210)
- H2O [water]: CHEBI:15377; formula H2O, charge 0; SMILES O
- H(+) [hydron]: CHEBI:15378; formula H, charge 1; SMILES [H+]
Reaction SMILES (left to right): [H][C@@]12CC(C)=C[C@@]3([H])[C@@H](C(C)C)CC[C@@H](C)[C@]1([H])CC[C@@H](C)[C@@]23O.CC1=C(C)C=C2C(=C1)NC1=C(NC(=O)NC1=O)N2C[C@H](O)[C@H](O)[C@H](O)COP(=O)([O-])[O-].O=O>>[H][C@@]12[C@H](O)C(C)=C[C@@]3([H])[C@@H](C(C)C)CC[C@@H](C)[C@]1([H])CC[C@@H](C)[C@@]23O.CC1=C(C)C=C2C(=C1)/N=C1/C(=O)[N-]C(=O)N=C1N2C[C@H](O)[C@H](O)[C@H](O)COP(=O)([O-])[O-].[H]O[H].[H+]
Status: approved, chemically balanced.

Enzymes curated in Swiss-Prot (1 proteins, 1 organisms):
- Virgaria nigra (Botrytis nigra): Cytochrome P450 monooxygenase vniB (P9WEF1; physiological direction left-to-right; experimental; PMID:39489701)

Literature: PMID:39489701
